Regulog: NrtR - Flavobacteria
Species: Flavobacteria
Database: RegPrecise 3
Biological process: NAD biosynthesis
Effector: Adenosine diphosphate ribose
Regulator family: NrtR
Regulator type: Transcription factor
Regulation mode: repressor
Genomes: Flavobacterium johnsoniae UW101 (2 genes); Kordia algicida OT-1 (1 genes)
Most common sites: TTTGCGTAATTTTTACACAAA, TTTGCGTATAATTAACGCAAA, TTTGCGTACAAATAACGCTAA

Regulated gene orthologs, most conserved first:
- prs (Ribose-phosphate pyrophosphokinase (EC 2.7.6.1)): 2 of 2 genomes (Fjoh_0755, KAOT1_16118)
